melanoma inhibitory activity protein
KEGG ortholog K16655
Symbol: MIA

## Functional classification
KEGG Orthology (KO) > Brite Hierarchies > Protein families: signaling and cellular processes > Domain-containing proteins not elsewhere classified
Domain-containing proteins not elsewhere classified > Src homology (SH) domain-containing proteins > Other SH2 and SH3-containing proteins

## Genes in model organisms
Homo sapiens (human): MIA
Mus musculus (house mouse): Mia
Rattus norvegicus (rat): Mia
Danio rerio (zebrafish): mia

## References
Blesch A et al. Cloning of a novel malignant melanoma-derived growth-regulatory protein, MIA. Cancer Res 54:5695-701 (1994) PMID:7923218
Bosserhoff AK. Melanoma inhibitory activity (MIA): an important molecule in melanoma development and progression. Pigment Cell Res 18:411-6 (2005) PMID:16280006
